Biphasic role of complement proteins in driving renal pathology activity and chronicity in LN
Urine proteins reveal distinct coagulation and complement cascades underlying acute versus chronic lupus nephritis. Ting Zhang, et al. J Clin Invest. 2025 Oct 1;135(19). PMC12483563, F9

Circulating immune complexes and Abs planted directly within glomerular and tubulo-interstitial regions of the kidneys may fix complement, resulting in complement activation. The alternative pathway may further amplify complement activation within the kidneys. The products of C3 and C5 convertases, including the anaphylatoxins C3a and C5a, engage cognate receptors on a wide spectrum of immune cells, leading to immune cell activation, release of cytokines and chemokines, and acute inflammation, leading to high AI, as depicted on the left. Long-standing, unresolved complement activation and eventual formation of MAC may additionally engage and activate more immune and renal-resident cells, leading to tissue damage and repair, ECM deposition, and renal fibrosis, leading to high CI, as depicted on the right

Automatic matches of the figure's words to Homo sapiens gene names (unchecked): C1R, C1S, CR1, C3, C5AR1, C5AR2
